octopamine + acetyl-CoA = N-acetyloctopamine + CoA + H(+)
Rhea reaction RHEA:66140

Left side:
- octopamine [octopaminium]: CHEBI:58025; formula C8H12NO2, charge 1; SMILES [NH3+]CC(O)c1ccc(O)cc1
- acetyl-CoA [acetyl-CoA(4−)]: CHEBI:57288; formula C23H34N7O17P3S, charge -4; SMILES CC(=O)SCCNC(=O)CCNC(=O)[C@H](O)C(C)(C)COP(=O)([O-])OP(=O)([O-])OC[C@H]1O[C@@H](n2cnc3c(N)ncnc32)[C@H](O)[C@@H]1OP(=O)([O-])[O-]
Right side:
- N-acetyloctopamine: CHEBI:125358; formula C10H13NO3, charge 0; SMILES CC(=O)NCC(O)c1ccc(O)cc1
- CoA [coenzyme A(4−)]: CHEBI:57287; formula C21H32N7O16P3S, charge -4; SMILES CC(C)(COP(=O)([O-])OP(=O)([O-])OC[C@H]1O[C@@H](n2cnc3c(N)ncnc32)[C@H](O)[C@@H]1OP(=O)([O-])[O-])[C@@H](O)C(=O)NCCC(=O)NCCS
- H(+) [hydron]: CHEBI:15378; formula H, charge 1; SMILES [H+]
Reaction SMILES (left to right): [NH3+]CC(O)C1=CC=C(O)C=C1.CC(=O)SCCNC(=O)CCNC(=O)[C@H](O)C(C)(C)COP(=O)([O-])OP(=O)([O-])OC[C@H]1O[C@@H](N2C=NC3=C2N=CN=C3N)[C@H](O)[C@@H]1OP(=O)([O-])[O-]>>CC(=O)NCC(O)C1=CC=C(O)C=C1.CC(C)(COP(=O)([O-])OP(=O)([O-])OC[C@H]1O[C@@H](N2C=NC3=C2N=CN=C3N)[C@H](O)[C@@H]1OP(=O)([O-])[O-])[C@@H](O)C(=O)NCCC(=O)NCCS.[H+]
Status: approved, chemically balanced.
Gene Ontology function: GO:0004059 aralkylamine N-acetyltransferase activity
Specific form of: a 2-arylethylamine + acetyl-CoA = an N-acetyl-2-arylethylamine + CoA + H(+) (RHEA:20497)

Enzymes curated in Swiss-Prot (3 proteins, 1 organisms):
- Drosophila melanogaster (Fruit fly): speck, Arylalkylamine N-acetyltransferase 1 (Q94521; experimental; PMID:25406072); AANATL2, Arylalkylamine N-acetyltransferase-like 2 (Q9VMG0; physiological direction left-to-right; experimental; PMID:26476413); AANATL7, Arylalkylamine N-acetyltransferase-like 7 (Q9W4Y1; physiological direction left-to-right; experimental; PMID:25850002)

Literature: PMID:25406072
